3,5-dichloro-N-(1-(2,2-dimethyltetrahydropyran-4-ylmethyl)-4-fluoropiperidin-4-ylmethyl)benzamide
Homo sapiens, Comparative Toxicogenomics Database, MeSH C570743

Interactions in context:
- 3,5-dichloro-N-(1-(2,2-dimethyltetrahydropyran-4-ylmethyl)-4-fluoropiperidin-4-ylmethyl)benzamide inhibits the reaction [Oxygen deficiency promotes the reaction [BDNF protein results in increased transport of Calcium]] (PMID 26095976)
- 3,5-dichloro-N-(1-(2,2-dimethyltetrahydropyran-4-ylmethyl)-4-fluoropiperidin-4-ylmethyl)benzamide promotes the reaction [Tetrodotoxin inhibits the reaction [Oxygen deficiency promotes the reaction [BDNF protein results in increased transport of Calcium]]] (PMID 26095976)
